# Fur regulon

Organism: Eubacterium rectale ATCC 33656
Source: RegPrecise 3
Regulator type: Transcription factor
Regulation mode: repressor
Size: 8 genes in 3 operons
Method: comparative genomics reconstruction; positions are relative to the first gene's start codon

Regulated operons:
Operon feoB2
  Site: GTTGAGAAAAATTATCAAT at -41 (score 5.8)
  feoB2 (EUBREC_1371): Ferrous iron transport protein B
Operon BACPEC_02635-feoA-feoB-EUBREC_1584-fur
  Site: AATGATGTTTTTTATCATT at -54 (score 5.2)
  BACPEC_02635 (EUBREC_1581): hypothetical protein
  feoA (EUBREC_1582): Ferrous iron transport protein A
  feoB (EUBREC_1583): Ferrous iron transport protein B
  EUBREC_1584: hypothetical protein
  fur (EUBREC_1585): Transcriptional regulator for iron transport and metabolism, Fur family
Operon BACPEC_03058-COG2217
  Site: AGTGATAAACTTTATCAAT at -174 (score 5.7)
  BACPEC_03058 (EUBREC_1233): hypothetical protein
  COG2217 (EUBREC_1234): Cation transporting ATPase

Biological process: Iron homeostasis
Effector: Iron ion, (Fe2+)
Regulator family: FUR
Regulator locus tag: EUBREC_1585
Regulog: Fur - Clostridia-3
